Curated chemical-gene interactions, Comparative Toxicogenomics Database
Organism: Mus musculus

The compound results in decreased expression of mRNA:
- Csf2, Il6, Nos2, Plau, Ptgs2, Tnf (PMID 15294995)

The compound results in increased expression of mRNA:
- Atf4, Birc2 (PMID 15294995)

Interactions in context:
- the compound inhibits the reaction [sodium arsenite results in decreased phosphorylation of AKT1 protein] (PMID 16166651)
- the compound inhibits the reaction [sodium arsenite results in increased expression of BCL2L11 protein] (PMID 16166651)
- the compound inhibits the reaction [sodium arsenite results in increased expression of BID mRNA] (PMID 16166651)
- the compound inhibits the reaction [sodium arsenite results in increased phosphorylation of JUN protein] (PMID 16166651)
- the compound promotes the reaction [TRP53 gene mutant form results in decreased susceptibility to sodium arsenite] (PMID 16166651)

Compound: CEP-11004 (MeSH C469298)
